MNXR177825: cis-keto-meroacyl-AMP transferase

Reaction: a cis-keto-C60-meroacyl-adenylate + 2-carboxyhexacosanoyl-CoA = 2-carboxyl-cerotoyl-pks13 + cis-keto-meroacyl-pks13 + CoA + AMP
Not balanced or not checked.
Compounds:
- a cis-keto-C60-meroacyl-adenylate (MNXM11198; metacycM:CPD1G-360), C70H127N5O9P, charge -1, SMILES CCCCCCCCCCCCCCCCCCC(C)C(=O)CCCCCCCCCCCCCCCCC1CC1CCCCCCCCCCCCCCCCCCCC(=O)OP(=O)([O-])OC[C@H]1O[C@@H](N2C=NC3=C(N)N=CN=C32)[C@H](O)[C@@H]1O
- 2-carboxyhexacosanoyl-CoA (MNXM5459; chebi:83578), C48H81N7O19P3S, charge -5, SMILES CCCCCCCCCCCCCCCCCCCCCCCCC(C(=O)[O-])C(=O)SCCNC(=O)CCNC(=O)[C@H](O)C(C)(C)COP(=O)([O-])OP(=O)([O-])OC[C@H]1O[C@@H](N2C=NC3=C2N=CN=C3N)[C@H](O)[C@@H]1OP(=O)([O-])[O-]
- 2-carboxyl-cerotoyl-pks13 (MNXM478731; seedM:cpd21913), C27H50O3*, charge -1, SMILES [*]C(=O)C(CCCCCCCCCCCCCCCCCCCCCCCC)C(=O)[O-]
- cis-keto-meroacyl-pks13 (MNXM499516; seedM:cpd28469), C60H115O2*, charge 0, SMILES [*]C(=O)CCCCCCCCCCCCCCCCCCCC1CC1CCCCCCCCCCCCCCCCC(=O)C(C)CCCCCCCCCCCCCCCCCC
- CoA (MNXM727276; chebi:57287), C21H32N7O16P3S, charge -4, SMILES CC(C)(COP(=O)([O-])OP(=O)([O-])OC[C@H]1O[C@@H](N2C=NC3=C2N=CN=C3N)[C@H](O)[C@@H]1OP(=O)([O-])[O-])[C@@H](O)C(=O)NCCC(=O)NCCS
- AMP (MNXM728294; chebi:456215), C10H12N5O7P, charge -2, SMILES NC1=NC=NC2=C1N=CN2[C@@H]1O[C@H](COP(=O)([O-])[O-])[C@@H](O)[C@H]1O
EC numbers: 2.1.1.-

The same reaction in each source database:
- ModelSEED rxn26615 (cis-keto-meroacyl-AMP transferase; RXN1G-296.c): H+ + 2-carboxyl-cerotoyl-CoA + CPD1G-360 = CoA + AMP + 2-carboxyl-cerotoyl-pks13 + cis-keto-meroacyl-pks13
